Organism: Bacillus subtilis 168
Source: SubtiWiki functional category

Genes and their functions:
- cotR (BSU_34530): hydrolysis of lysophospholipids
   product: outer spore coat lipolytic enzyme
   reaction: release of myristic acid from 1-myristoly-2-lyso-sn-glycero-3-phosphocholine [PMID 20378985]
   localization: outer spore coat [PMID 28870294]
- glpD (BSU_09300): glycerol utilization
   product: glycerol-3-phosphate dehydrogenase (menaquinone 7)
   EC: 1.1.5.3
   reaction: quinone + sn-glycerol 3-phosphate => quinol + dihydroxyacetone phosphate (according to UniProt)
   cofactors: FAD (according to UniProt)
   localization: cytoplasm (according to Swiss-Prot)
- glpP (BSU_09270): regulation of glycerol and glycerol-3-phosphate utilization
   product: transcriptional antiterminator
- glpQ (BSU_02130): glycerol-3-phosphate utilization, degradation of wall teichoic acid during phosphate starvation
   product: glycerolphosphate diester phosphodiesterase
   EC: 3.1.4.46
   reaction: exohydrolytic activity on wall teichoic acid, acts in concert with phoD [PMID 27780866]; removes glycerolphosphates from the free end of the unsubstituted wall teichoic acid up to the peptidoglycan linker [PMID 32047114]; sn-glycero-3-phosphoester + H2O => alcohol + H+ + sn-glycerol 3-phosphate (according to UniProt)
   localization: extracellular (signal peptide) [PMID 18957862]
- glpT (BSU_02140): glycerol-3-phosphate uptake
   product: glycerol-3-phosphate permease
   reaction: uptake of glycerol-3-phosphate
   localization: cell membrane (according to UniProt)
- lipC (BSU_04110): spore germination
   product: spore coat phospholipase B
   reaction: cleaves the fatty acids at the sn-1 and sn-2 positions of phospholipids [PMID 20057119]
   localization: spore coat (basement), localization depends on spoIVA [PMID 22171814, 17220230, 20057119]
- yhdW (BSU_09620): unknown
   reaction: sn-glycero-3-phosphoester + H2O => alcohol + H+ + sn-glycerol 3-phosphate (according to UniProt)
- yqiK (BSU_24180): unknown
   product: cytoplasmic glycerophosphodiester phosphodiesterase
   localization: cytoplasm (according to Swiss-Prot)
- acdA (BSU_37170): fatty acid degradation
   product: acyl-CoA dehydrogenase
   reaction: A + 2,3-saturated acyl-CoA => 2,3-dehydroacyl-CoA + AH2 (according to UniProt)
   cofactors: FAD (according to UniProt)
- acsA (BSU_29680): utilization of acetate, fatty acids
   product: acetyl-CoA synthetase)
   EC: 6.2.1.1
   reaction: acetate + ATP + CoA => acetyl-CoA + AMP + diphosphate (according to UniProt)
   modification: acetylated on Lys-549 by acuA, this results in inactivation [PMID 40089509, 18487328], deacetylated by srtN and acuC, this activates acsA [PMID 19136592]
- acuA (BSU_29690): control of acsA and menE activity
   product: Gcn5-related N-acetyltransferase
   reaction: acetylates (and thereby inactivates) acsA on Lys-549 and menE on Lys-471 [PMID 40089509, 18487328, 19136592, 39422507]
- acuC (BSU_29710): control of acsA activity
   product: acsA deacetylase
   reaction: deacetylates (and thereby activates) acsA (together with srtN) [PMID 19136592]
- etfA (BSU_28520): fatty acid degradation, calcium carbonate biomineralization
   product: electron transfer flavoprotein (alpha subunit)
   cofactors: FAD (according to UniProt)
- etfB (BSU_28530): fatty acid degradation
   product: electron transfer flavoprotein (beta subunit)
   cofactors: FAD (according to UniProt)
- fadA (BSU_32830): fatty acid degradation
   product: acetyl-CoA C-acyltransferase
   EC: 2.3.1.16
   reaction: acetyl-CoA + acyl-CoA => 3-oxoacyl-CoA + CoA (according to UniProt)
- fadB (BSU_28540): fatty acid degradation
   product: 3-hydroxyacyl-CoA dehydratase
   EC: 4.2.1.17
   reaction: (3S)-hydroxyacyl-CoA => (2E)-enoyl-CoA + H2O (according to UniProt); 4-saturated-(3S)-hydroxyacyl-CoA => (3E)-enoyl-CoA + H2O (according to UniProt)
   modification: phosphorylated on Arg-230 [PMID 22517742]
- fadE (BSU_32820): fatty acid degradation
   product: acyl-CoA dehydrogenase
   reaction: A + 2,3-saturated acyl-CoA => 2,3-dehydroacyl-CoA + AH2 (according to UniProt)
   cofactors: FAD (according to UniProt)
   localization: cell membrane [PMID 18763711]
- fadF (BSU_37180): fatty acid degradation
   cofactors: 2 4Fe-4S clusters [PMID 29292548]
   localization: cell membrane (according to UniProt)
- fadG (BSU_14071): fatty acid degradation
- fadH (BSU_14060): fatty acid degradation
   product: 2,4-dienoyl-CoA reductase
   EC: 1.3.1.34
   reaction: 4,5-saturated-(2E)-enoyl-CoA + NADP+ => (2E,4E)-dienoyl-CoA + H+ + NADPH (according to UniProt)
- fadM (BSU_32850): fatty acid degradation
   reaction: quinone + L-proline => (S)-1-pyrroline-5-carboxylate + quinol + H+ (according to UniProt)
   cofactors: FAD (according to UniProt)
- fadN (BSU_32840): fatty acid degradation
   product: 3-hydroxyacyl-CoA dehydrogenase (acetoacetyl-CoA)
   EC: 1.1.1.35
   reaction: (3S)-hydroxyacyl-CoA + NAD+ => 3-oxoacyl-CoA + H+ + NADH (according to UniProt)
   cofactors: FMN or FAD [PMID 21635694]
- fadR (BSU_28550): regulation of fatty acid degradation
   product: transcriptional repressor
   effectors: long chain fatty acids act as inducers that release FadR from its operator sites [PMID 24356978]
- lcfA (BSU_28560): fatty acid degradation
   product: long chain acyl-CoA synthetase
   EC: 6.2.1.3
   reaction: long-chain fatty acid + ATP + CoA => long-chain fatty acyl-CoA + AMP + diphosphate (according to UniProt); activates 3-hydroxy fatty acids for surfactin biosynthesis [PMID 20797616]
   localization: cytoplasm (according to Swiss-Prot)
- lcfB (BSU_10270): fatty acid degradation
   product: long-chain fatty-acid-CoA ligase
   EC: 6.2.1.3
   reaction: long-chain fatty acid + ATP + CoA => long-chain fatty acyl-CoA + AMP + diphosphate (according to UniProt); activates 3-hydroxy fatty acids for surfactin biosynthesis [PMID 20797616]
- scoA (BSU_38990): 3-hydroxybutyrate utilization
   product: succinyl CoA:3-oxoacid CoA-transferase (subunit A)
   EC: 2.8.3.5
   reaction: 3-oxo acid + succinyl-CoA => 3-oxoacyl-CoA + succinate (according to UniProt)
- scoB (BSU_38980): 3-hydroxybutyrate utilization
   product: succinyl CoA:3-oxoacid CoA-transferase (subunit B)
   EC: 2.8.3.5
   reaction: 3-oxo acid + succinyl-CoA => 3-oxoacyl-CoA + succinate (according to UniProt)
- lip (BSU_02700): lipid degradation
   product: extracellular lipase
   reaction: triacylglycerol + H2O => diacylglycerol + fatty acid + H+ (according to UniProt)
- lipB (BSU_08350): lipid degradation
   product: extracellular esterase, lipase
   reaction: triacylglycerol + H2O => diacylglycerol + fatty acid + H+ (according to UniProt)
- nap (BSU_05440): lipid degradation
   product: carboxylesterase NA
   EC: 3.1.1.1
   reaction: carboxylic ester + H2O => alcohol + carboxylate (according to UniProt)
- pnbA (BSU_34390): lipid degradation
   product: para-nitrobenzyl esterase
   EC: 3.1.1.3
   modification: phosphorylation on Ser-189 [PMID 17218307]

The category is: Utilization of lipids

Parent categories: Metabolism > Lipid metabolism

Sub-categories: Utilization of phospholipids; Utilization of fatty acids
